# TEAD4 (TEA domain transcription factor 4)

Organism: Homo sapiens
Source: CollecTRI
Content: signed transcription factor to target gene interactions collected from curated and text-mined resources

Activated targets (12):
- HIF1A (hypoxia inducible factor 1 subunit alpha): ExTRI, GEREDB, NTNU curated; PMID 19236848, 21540178, 24213609
- IGFBP1 (insulin like growth factor binding protein 1): ExTRI, NTNU curated; PMID 22843786
- S100B (S100 calcium binding protein B): ExTRI, NTNU curated (sign from the factor's usual mode); PMID 12388300
- ACTA1 (actin alpha 1, skeletal muscle): NTNU curated (sign from the factor's usual mode); PMID 9670917
- S1PR1 (sphingosine-1-phosphate receptor 1): ExTRI, NTNU curated; PMID 24520353
- CCN2 (cellular communication network factor 2): ExTRI, NTNU curated (sign from the factor's usual mode); PMID 21701496, 22329991
- FGFR1 (fibroblast growth factor receptor 1): ExTRI, GEREDB, NTNU curated; PMID 19285023, 22433836
- VEGFA (vascular endothelial growth factor A): ExTRI, GEREDB, NTNU curated, TRRUST (sign from the factor's usual mode); PMID 15073166, 20702774, 22761647
- VEGFB (vascular endothelial growth factor B): ExTRI, NTNU curated; PMID 21169295
- MYH7 (myosin heavy chain 7): GEREDB; PMID 9670917
- PPP1CB (protein phosphatase 1 catalytic subunit beta): GEREDB; PMID 15520314
- CDX2 (caudal type homeobox 2): GEREDB (sign from the factor's usual mode); PMID 19289085
